thymidylate synthase (Thymidylate synthase, thyA, UniProt A6UYE6)

Organism: Pseudomonas paraeruginosa PA7
EC: 2.1.1.45

Reactions catalysed:
dUMP + 5,10-methenyltetrahydrofolate mono-L-glutamate => Dihydrofolic acid + 5-Thymidylic acid
Dihydrofolic acid + 5-Thymidylic acid => 5,10-Methylene-THF + dUMP

Function:
Catalyzes the reductive methylation of 2'-deoxyuridine-5'-monophosphate (dUMP) to 2'-deoxythymidine-5'-monophosphate (dTMP) while utilizing 5,10-methylenetetrahydrofolate (mTHF) as the methyl donor and reductant in the reaction, yielding dihydrofolate (DHF) as a by-product. This enzymatic reaction provides an intracellular de novo source of dTMP, an essential precursor for DNA biosynthesis.